# C1c-C2b:O1a-*:C1a+C1c-C1a+C2c; C1c-C2c:*-*:C1a+C1c+C5a-C1a+C2b+C5a
KEGG reaction class RC01098 (atom-type changes at the reaction centre, the different atoms and the matched atoms)

[Substrate-product pairs]
- 2-Methylbut-2-enoyl-CoA / (2S,3S)-3-Hydroxy-2-methylbutanoyl-CoA

[Reactions]
- (2S,3S)-3-Hydroxy-2-methylbutanoyl-CoA <=> 2-Methylbut-2-enoyl-CoA + H2O (R04204)

[Pathways]
- Valine, leucine and isoleucine degradation (rn00280)
- Metabolic pathways (rn01100)
- Biosynthesis of secondary metabolites (rn01110)
- Biosynthesis of antibiotics (rn01130)

[Orthologs]
- enoyl-CoA hydratase [EC:4.2.1.17] (K01692)
- 3-hydroxyacyl-CoA dehydrogenase / enoyl-CoA hydratase / 3-hydroxybutyryl-CoA epimerase [EC:1.1.1.35 4.2.1.17 5.1.2.3] (K01782)
- 3-hydroxyacyl-CoA dehydrogenase / enoyl-CoA hydratase / 3-hydroxybutyryl-CoA epimerase / enoyl-CoA isomerase [EC:1.1.1.35 4.2.1.17 5.1.2.3 5.3.3.8] (K01825)
- enoyl-CoA hydratase [EC:4.2.1.17] (K07511)
- enoyl-CoA hydratase / 3-hydroxyacyl-CoA dehydrogenase / 3,2-trans-enoyl-CoA isomerase [EC:4.2.1.17 1.1.1.35 5.3.3.8] (K07514)
- enoyl-CoA hydratase / long-chain 3-hydroxyacyl-CoA dehydrogenase [EC:4.2.1.17 1.1.1.211] (K07515)
